Regulon: GalR regulon
Organism: Bifidobacterium adolescentis ATCC 15703
Source: RegPrecise 3
Regulator type: Transcription factor
Size: 4 genes in 2 operons
Method: comparative genomics reconstruction; positions are relative to the first gene's start codon
Biological process: Galactose utilization
Regulator family: DeoR
Regulator locus tag: BAD_1333
Regulog: GalR - Bifidobacteriaceae

Regulated operons:
Operon galE1
  Site: GTGTGCG-(3)-GTGTTCA at -69 (score 7.1)
  galE1 (BAD_0391): UDP-glucose 4-epimerase (EC 5.1.3.2)
Operon galR-galT1-galK
  Sites: ACGTTCG-(3)-TTGTTCG at -103 (score 6.8); ATGTGCG-(3)-ATGTTCA at 0 (score 7.6)
  galR (BAD_1333): Transcriptional regulator of galactose metabolism, DeoR family
  galT1 (BAD_1332): Galactose-1-phosphate uridylyltransferase (EC 2.7.7.10)
  galK (BAD_1331): Galactokinase (EC 2.7.1.6)
